Pathway figure: cAMP Signaling CascadeLigand binding (represented in this example by PTH, but other ligands and receptors can stimulate cAMP synthesis), activates GsA and stimulates cAMP synthesis by adenylate cyclase
Paper: Exome Sequencing Identifies PDE4D Mutations in Acrodysostosis. Hane Lee, et al. Am J Hum Genet. 2012 Apr 6;90(4):746-751. PMC3322224, F2
Candidate Homo sapiens genes, from OCR of the figure and alias matching: PTH, PDE4D, PRKAR1A

Caption: cAMP Signaling CascadeLigand binding (represented in this example by PTH, but other ligands and receptors can stimulate cAMP synthesis), activates Gs-α and stimulates cAMP synthesis by adenylate cyclase. The binding of cAMP by PRKAR1A, the cAMP-dependent regulatory subunit, leads to the dissociation and activation of PKA and the subsequent phosphorylation of cAMP response element binding (CREB), nuclear translocation, and expression of downstream genes. PDE4D phosphodiesterase activity modulates cAMP levels. Mutations (indicated by asterisks) in the genes encoding these three components of the pathway result in a spectrum of clinically related disorders— acrodysostosis for mutations in PDE4D or PRKAR1A or Albright hereditary osteodystrophy for mutations in GNAS, the gene encoding Gs-α.
